Reusability and composability in process description maps: RAS–RAF–MEK–ERK signalling
Reusability and composability in process description maps: RAS–RAF–MEK–ERK signalling. Alexander Mazein, et al. Brief Bioinform. 2021 Sep;22(5):bbab103. PMC8425390, F2

The representation of the RAS–RAF–MEK–ERK pathway in the PANTHER pathway database: (A) part of the Interleukin Signalling Pathway (Pathway:P00036); (B) part of the FGF Signalling Pathway (Pathway:P00021); (C) part of the B Cell Activation Pathway (Pathway:P00010).
